# Emerin complex 24

Organism: Homo sapiens

## Subunits
Barrier-to-autointegration factor-like protein (BANF2, UniProt Q9H503). May play a role in BANF1 regulation and influence tissue-specific roles of BANF1.
Complement component 1 Q subcomponent-binding protein, mitochondrial (C1QBP, UniProt Q07021). Is believed to be a multifunctional and multicompartmental protein involved in inflammation and infection processes, ribosome biogenesis, regulation of apoptosis, transcriptional regulation and pre-mRNA splicing. At the cell surface is thought to act as an endothelial receptor for plasma proteins of the complement and kallikrein-kinin cascades. Putative receptor for C1q; specifically binds to the globular "heads" of C1q thus inhibiting C1; may perform the receptor function through a complex with C1qR/CD93. In complex with cytokeratin-1/KRT1 is a high affinity receptor for kininogen-1/HMWK. Can also bind other plasma proteins, such as coagulation factor XII leading to its autoactivation. May function to bind initially fluid kininogen-1 to the cell membrane. The secreted form may enhance both extrinsic and intrinsic coagulation pathways. It is postulated that the cell surface form requires docking with transmembrane proteins for downstream signaling which might be specific for a cell-type or response. By acting as C1q receptor is involved in chemotaxis of immature dendritic cells and neutrophils and is proposed to signal through CD209/DC-SIGN on immature dendritic cells, through integrin alpha-4/beta-1 during trophoblast invasion of the decidua, and through integrin beta-1 during endothelial cell adhesion and spreading. Signaling involved in inhibition of innate immune response is implicating the PI3K-AKT/PKB pathway. In mitochondrial translation may be involved in formation of functional 55S mitoribosomes; the function seems to involve its RNA-binding activity. May be involved in the nucleolar ribosome maturation process; the function may involve the exchange of FBL for RRP1 in the association with pre-ribosome particles. Involved in regulation of RNA splicing by inhibiting the RNA-binding capacity of SRSF1 and its phosphorylation. Is required for the nuclear translocation of splicing factor U2AF1L4. Involved in regulation of CDKN2A- and HRK-mediated apoptosis. Stabilizes mitochondrial CDKN2A isoform smARF. May be involved in regulation of FOXC1 transcriptional activity and NFY/CCAAT-binding factor complex-mediated transcription. In infection processes acts as an attachment site for microbial proteins, including Listeria monocytogenes internalin B and Staphylococcus aureus protein A. May play a role in antibacterial defense as it can bind to cell surface hyaluronan and inhibit Streptococcus pneumoniae hyaluronate lyase. Involved in replication of Rubella virus. May be involved in modulation of the immune response; ligation by HCV core protein is resulting in suppresion of interleukin-12 production in monocyte-derived dendritic cells. Involved in regulation of antiviral response by inhibiting DDX58- and IFIH1-mediated signaling pathways probably involving its association with MAVS after viral infection. Involved in HIV-1 replication, presumably by contributing to splicing of viral RNA.
Emerin (EMD, UniProt P50402). Stabilizes and promotes the formation of a nuclear actin cortical network. Stimulates actin polymerization in vitro by binding and stabilizing the pointed end of growing filaments. Inhibits beta-catenin activity by preventing its accumulation in the nucleus. Acts by influencing the nuclear accumulation of beta-catenin through a CRM1-dependent export pathway. Links centrosomes to the nuclear envelope via a microtubule association. EMD and BAF are cooperative cofactors of HIV-1 infection. Association of EMD with the viral DNA requires the presence of BAF and viral integrase. The association of viral DNA with chromatin requires the presence of BAF and EMD. Required for proper localization of non-farnesylated prelamin-A/C.
Histone H1.1 (HIST1H1A, UniProt Q02539). Histone H1 protein binds to linker DNA between nucleosomes forming the macromolecular structure known as the chromatin fiber. Histones H1 are necessary for the condensation of nucleosome chains into higher-order structured fibers. Acts also as a regulator of individual gene transcription through chromatin remodeling, nucleosome spacing and DNA methylation (By similarity).
Histone H3.1 (HIST1H3A, UniProt P68431). Core component of nucleosome. Nucleosomes wrap and compact DNA into chromatin, limiting DNA accessibility to the cellular machineries which require DNA as a template. Histones thereby play a central role in transcription regulation, DNA repair, DNA replication and chromosomal stability. DNA accessibility is regulated via a complex set of post-translational modifications of histones, also called histone code, and nucleosome remodeling.
Heterogeneous nuclear ribonucleoprotein U (HNRNPU, UniProt Q00839). Component of the CRD-mediated complex that promotes MYC mRNA stabilization. Binds to pre-mRNA. Has high affinity for scaffold-attached region (SAR) DNA. Binds to double- and single-stranded DNA and RNA. Plays a role in the circadian regulation of the core clock component ARNTL/BMAL1 transcription (By similarity).
Prelamin-A/C (LMNA, UniProt P02545). Lamins are components of the nuclear lamina, a fibrous layer on the nucleoplasmic side of the inner nuclear membrane, which is thought to provide a framework for the nuclear envelope and may also interact with chromatin. Lamin A and C are present in equal amounts in the lamina of mammals. Plays an important role in nuclear assembly, chromatin organization, nuclear membrane and telomere dynamics. Required for normal development of peripheral nervous system and skeletal muscle and for muscle satellite cell proliferation. Required for osteoblastogenesis and bone formation. Also prevents fat infiltration of muscle and bone marrow, helping to maintain the volume and strength of skeletal muscle and bone.
Lamin-B1 (LMNB1, UniProt P20700). Lamins are components of the nuclear lamina, a fibrous layer on the nucleoplasmic side of the inner nuclear membrane, which is thought to provide a framework for the nuclear envelope and may also interact with chromatin.
DNA replication licensing factor MCM2 (MCM2, UniProt P49736), EC 3.6.4.12. Acts as component of the MCM2-7 complex (MCM complex) which is the putative replicative helicase essential for 'once per cell cycle' DNA replication initiation and elongation in eukaryotic cells. The active ATPase sites in the MCM2-7 ring are formed through the interaction surfaces of two neighboring subunits such that a critical structure of a conserved arginine finger motif is provided in trans relative to the ATP-binding site of the Walker A box of the adjacent subunit. The six ATPase active sites, however, are likely to contribute differentially to the complex helicase activity. Required for the entry in S phase and for cell division.
DNA replication licensing factor MCM4 (MCM4, UniProt P33991), EC 3.6.4.12. Acts as component of the MCM2-7 complex (MCM complex) which is the putative replicative helicase essential for 'once per cell cycle' DNA replication initiation and elongation in eukaryotic cells. The active ATPase sites in the MCM2-7 ring are formed through the interaction surfaces of two neighboring subunits such that a critical structure of a conserved arginine finger motif is provided in trans relative to the ATP-binding site of the Walker A box of the adjacent subunit. The six ATPase active sites, however, are likely to contribute differentially to the complex helicase activity.
DNA replication licensing factor MCM6 (MCM6, UniProt Q14566), EC 3.6.4.12. Acts as component of the MCM2-7 complex (MCM complex) which is the putative replicative helicase essential for 'once per cell cycle' DNA replication initiation and elongation in eukaryotic cells. The active ATPase sites in the MCM2-7 ring are formed through the interaction surfaces of two neighboring subunits such that a critical structure of a conserved arginine finger motif is provided in trans relative to the ATP-binding site of the Walker A box of the adjacent subunit. The six ATPase active sites, however, are likely to contribute differentially to the complex helicase activity.
N-myc-interactor (NMI, UniProt Q13287). May be involved in augmenting coactivator protein recruitment to a group of sequence-specific transcription factors. Augments cytokine-mediated STAT transcription. Enhances CBP/p300 coactivator protein recruitment to STAT1 and STAT5.
Retinoblastoma-associated protein (RB1, UniProt P06400). Key regulator of entry into cell division that acts as a tumor suppressor. Promotes G0-G1 transition when phosphorylated by CDK3/cyclin-C. Acts as a transcription repressor of E2F1 target genes. The underphosphorylated, active form of RB1 interacts with E2F1 and represses its transcription activity, leading to cell cycle arrest. Directly involved in heterochromatin formation by maintaining overall chromatin structure and, in particular, that of constitutive heterochromatin by stabilizing histone methylation. Recruits and targets histone methyltransferases SUV39H1, KMT5B and KMT5C, leading to epigenetic transcriptional repression. Controls histone H4 'Lys-20' trimethylation. Inhibits the intrinsic kinase activity of TAF1. Mediates transcriptional repression by SMARCA4/BRG1 by recruiting a histone deacetylase (HDAC) complex to the c-FOS promoter. In resting neurons, transcription of the c-FOS promoter is inhibited by BRG1-dependent recruitment of a phospho-RB1-HDAC1 repressor complex. Upon calcium influx, RB1 is dephosphorylated by calcineurin, which leads to release of the repressor complex (By similarity). In case of viral infections, interactions with SV40 large T antigen, HPV E7 protein or adenovirus E1A protein induce the disassembly of RB1-E2F1 complex thereby disrupting RB1's activity.
Retinoblastoma-like protein 2 (RBL2, UniProt Q08999). Key regulator of entry into cell division. Directly involved in heterochromatin formation by maintaining overall chromatin structure and, in particular, that of constitutive heterochromatin by stabilizing histone methylation. Recruits and targets histone methyltransferases SUV420H1 and SUV420H2, leading to epigenetic transcriptional repression. Controls histone H4 'Lys-20' trimethylation. Probably acts as a transcription repressor by recruiting chromatin-modifying enzymes to promoters. Potent inhibitor of E2F-mediated trans-activation, associates preferentially with E2F5. Binds to cyclins A and E. Binds to and may be involved in the transforming capacity of the adenovirus E1A protein. May act as a tumor suppressor.
Histone deacetylase complex subunit SAP130 (SAP130, UniProt Q9H0E3). Acts as a transcriptional repressor. May function in the assembly and/or enzymatic activity of the mSin3A corepressor complex or in mediating interactions between the complex and other regulatory complexes.